MNXR201745: reaction in the MetaNetX namespace

Reaction: glutarate [side 1] + (R)-carnitine [side 2] = glutarate [side 2] + (R)-carnitine [side 1]
Mass and charge balanced. Transport between compartments.
Compounds:
- glutarate (MNXM1021; chebi:30921), C5H6O4, charge -2, SMILES O=C([O-])CCCC(=O)[O-]
- (R)-carnitine (MNXM1105737; chebi:16347), C7H15NO3, charge 0, SMILES C[N+](C)(C)C[C@H](O)CC(=O)[O-]

The same reaction in each source database:
- Rhea 72515: glutarate(in) + (R)-carnitine(out) = glutarate(out) + (R)-carnitine(in)
